A compound

Properties:
  Formula: C8H8O3
  Exact mass: 152.0473
  Mol weight: 152.15

This compound is 3-Methoxytropolone.
KEGG compound C02639

Cross-references:
  PubChem: 5619
  ChEBI: 1581
  NIKKAJI: J22.944J
